Cpt1c, carnitine palmitoyltransferase 1c (Rattus norvegicus)

Lipid-related gene in the LIPID MAPS Proteome Database (LMP013298). Gene ID 308579. UniProt Q3KR63.

Synonyms: CPT IC; CPT1-B; CPTI-B;
Alternate names: carnitine O-palmitoyltransferase 1, brain isoform; carnitine O-palmitoyltransferase I, brain isoform;
Map Location: 1q22
Similarity: Belongs to the carnitine/choline acetyltransferase family
KEGG pathways: Adipocytokine signaling pathway; AMPK signaling pathway; Fatty acid degradation; Fatty acid metabolism; PPAR signaling pathway
GO function: transferase activity, transferring acyl groups (IEA)
GO component: alpha-amino-3-hydroxy-5-methyl-4-isoxazolepropionic acid selective glutamate receptor complex (IEA); mitochondrion (IEA)
Domains: Acyltransferase ChoActase/COT/CPT